Relations of Homo sapiens PPP6C in HumanCyc, through Pathway Commons
Pathway Commons derived these pairs by rule from the database's reactions. Any PMIDs belong to those reactions, and may not test the pair.

PPP6C catalyses a step that precedes the step catalysed by GALNT1 [PMID 7592619, 8690719]; GALNT10; GALNT11; GALNT12; GALNT13; GALNT14; GALNT15; GALNT16; GALNT17; GALNT18; GALNT2; GALNT3; GALNT4; GALNT5; GALNT6; GALNT7; GALNT8; GALNT9; GALNTL6; OGT [PMID 2137449]; SELENOO [PMID 30270044].